Phosphonate and phosphinate metabolism (pathway)

ModelSEED model template for Gram-positive bacteria, version 7. Each reaction is followed by the functional roles that bring it into a model.

H2O + Fosfonet => Phosphate + Acetate (rxn00228; conditional)
  requires: Phosphonoacetate hydrolase (EC 3.11.1.2)
Phosphoenolpyruvate <=> 3-Phosphonopyruvate (rxn00462; conditional)
  requires: Phosphoenolpyruvate phosphomutase (EC 5.4.2.9)
CTP + 2-Trimethylaminoethylphosphonate => PPi + CMP-2-trimethylaminoethylphosphonate (rxn01885; conditional)
CTP + Ciliatine => PPi + H+ + CMPciliatine (rxn02961; conditional)
L-Glutamate + 3-Phosphonopyruvate <=> 2-Oxoglutarate + Phosphonoalanine (rxn02844; conditional)
2 H+ + 3-Phosphonopyruvate => CO2 + Phosphonoacetaldehyde (rxn02845; conditional)
  requires: Phosphonopyruvate decarboxylase (EC 4.1.1.82)
H2O + Phosphonoacetaldehyde => Phosphate + H+ + Acetaldehyde (rxn00537; conditional)
  requires: Phosphonoacetaldehyde hydrolase (EC 3.11.1.1)
H2O2 + Ciliatine => Phosphate + H+ + Aminoethanol (rxn02962; conditional)
H2O + 3-Phosphonopyruvate => Phosphate + Pyruvate (rxn11734; conditional)
Pyruvate + Ciliatine <=> L-Alanine + Phosphonoacetaldehyde (rxn02900; conditional)
  requires: 2-aminoethylphosphonate:pyruvate aminotransferase (EC 2.6.1.37)
H2O + 3 ATP + 2 L-Alanine + N-Adpt => 3 PPi + 3 AMP + 6 H+ + N-Acetyldemethylphosphinothricin tripeptide (rxn13979; gapfilling)
Acetyl-CoA + Demethylphosphinothricin => CoA + N-Adpt (rxn14043; gapfilling)
H2O + 5-phospho-alpha-D-ribosyl 1,2-cyclic phosphate + H+ <=> Ribose 1,5-bisphosphate (rxn26447; conditional)
  requires: Phosphoribosyl 1,2-cyclic phosphodiesterase (EC 3.1.4.55)
ATP + MePn => Adenine + RPnTP (rxn26456; conditional)
  requires: Alpha-D-ribose 1-methylphosphonate 5-triphosphate synthase subunit PhnI (EC 2.7.8.37) AND Alpha-D-ribose 1-methylphosphonate 5-triphosphate synthase subunit PhnH (EC 2.7.8.37) AND Alpha-D-ribose 1-methylphosphonate 5-triphosphate synthase subunit PhnL (EC 2.7.8.37) AND Alpha-D-ribose 1-methylphosphonate 5-triphosphate synthase subunit PhnG (EC 2.7.8.37)
H2O + RPnTP => PPi + 2 H+ + PRPn (rxn26457; conditional)
  requires: Alpha-D-ribose 1-methylphosphonate 5-triphosphate diphosphatase (EC 3.6.1.63)